Pathway figure: Predicted insulin signaling pathway in schistosomes based on the characterization of schistosome insulin receptors, the published S
Paper: Revisiting glucose uptake and metabolism in schistosomes: new molecular insights for improved schistosomiasis therapies. Hong You, et al. Front Genet. 2014;5:176. PMC4052099, F1
Candidate Homo sapiens genes, from OCR of the figure and alias matching: CBL, GRB2, MTOR, FOXO1

Caption: Predicted insulin signaling pathway in schistosomes based on the characterization of schistosome insulin receptors, the published S. japonicum KEGG insulin pathway (www.chgc.sh.cn/japonicum/sjpathway) and the human insulin pathway (http://www.google.com/imgres?imgurl=&imgrefurl=http%3A%2F%2Fwww.abcam.com%2Findex.html%3Fpageconfig%3Dresource%26rid%3D10602&h=0&w=0&tbnid=6ZKuhlAsT2VZXM&zoom=1&tbnh=184&tbnw=274&docid=ETqKf7RmabxHnM&tbm=isch&ei=IU2JU6fSDKmysQSx34BQ&ved=0CAIQsCUoAA).
